A KEGG reference pathway (all organisms)

Orthologs on the map:
* tumor necrosis factor receptor superfamily member 16 (NGFR, TNFRSF16, K02583): human NGFR
* membrane cofactor protein (CD46, MCP, K04007): human CD46
* nicotinic acetylcholine receptor alpha-1 (CHRNA1, K04803): human CHRNA1
* neural cell adhesion molecule (NCAM, CD56, K06491): human NCAM1, NCAM2
* signaling lymphocytic activation molecule family member 1 (SLAMF1, CD150, K06536): human SLAMF1
* C-type lectin domain family 4 member L/M (CLEC4L_M, DC-SIGN, K06563): human CLEC4M, CD209
* poliovirus receptor-related 4 (NECTIN4, PVRL4, K06593): human NECTIN4
* asialoglycoprotein receptor 1 (ASGR1, K10063): human ASGR1
* Niemann-Pick C1 protein (NPC1, K12385): human NPC1; budding yeast NCR1
* low affinity immunoglobulin gamma Fc receptor II-b (FCGR2B, CD32, K12560): human FCGR2B
* Morbillivirus RNA-directed RNA polymerase L (L, K19376) [EC 2.7.7.48, 3.6.1.-, 2.7.7.88, 2.1.1.375]
* Morbillivirus phosphoprotein (P, P/V/C, K19377)
* Morbillivirus hemagglutinin glycoprotein (H, K19378)
* Morbillivirus fusion glycoprotein F0 (F, K19379)
* Morbillivirus nucleoprotein (N, K19380)
* Morbillivirus matrix protein (M, K19381)
* Lyssavirus RNA-directed RNA polymerase L (L, K21316) [EC 2.7.7.48, 3.6.1.-, 2.7.7.88, 2.1.1.375]
* measles protein C (C, K22280)
* measles non-structural protein V (V, K22281)
* Ebolavirus envelope glycoprotein (GP, K24534)
* Marburgvirus envelope glycoprotein (GP, K24535)
* Lyssavirus glycoprotein (G, K24589)
* Ebolavirus RNA-directed RNA polymerase L (L, K25333) [EC 2.7.7.48, 2.7.7.88, 3.6.1.-, 2.1.1.-]
* Ebolavirus polymerase cofactor VP35 (VP35, K25334)
* Ebolavirus nucleoprotein (NP, K25335)
* Marburgvirus RNA-directed RNA polymerase L (L, K25336) [EC 2.7.7.48, 2.7.7.88, 3.6.1.-, 2.1.1.-]
* Marburgvirus polymerase cofactor VP35 (VP35, K25337)
* Marburgvirus nucleoprotein (NP, K25338)
* Lyssavirus phosphoprotein (P, K25341)
* Lyssavirus nucleoprotein (N, K25342)
* Lyssavirus matrix protein (M, K26025)
* Ebolavirus matrix protein VP40 (VP40, K27063)
* Ebolavirus transcriptional activator VP30 (VP30, K27064)
* Ebolavirus membrane-associated protein VP24 (VP24, K27065)
* Marburgvirus matrix protein VP40 (VP40, K27066)
* Marburgvirus transcriptional activator VP30 (VP30, K27067)
* Marburgvirus membrane-associated protein VP24 (VP24, K27068)

Name of this pathway: Virion - Ebolavirus, Lyssavirus and Morbillivirus
KEGG reference pathway map03265
Class: Genetic Information Processing > Information processing in viruses

Related pathways:
* Measles (map05162)

Cross-references:
* PDB: 5Z9W 6YU8 4LDD 5JQ7 2GTT 6UEB 2W2S 6LGX 4UFT 2ZB5 5YXW

References:
* Bharat TA et al. Structural dissection of Ebola virus and its assembly determinants using cryo-electron tomography. Proc Natl Acad Sci U S A 109:4275-80 (2012) doi:10.1073/pnas.1120453109
* Sugita Y et al. Cryo-EM structure of the Ebola virus nucleoprotein-RNA complex at 3.6 A resolution. Nature 563:137-140 (2018) doi:10.1038/s41586-018-0630-0
* Wan W et al. Structure and assembly of the Ebola virus nucleocapsid. Nature 551:394-397 (2017) doi:10.1038/nature24490
* Bornholdt ZA et al. Structural rearrangement of ebola virus VP40 begets multiple functions in the virus life cycle. Cell 154:763-74 (2013) doi:10.1016/j.cell.2013.07.015
* Pavadai E et al. A cylindrical assembly model and dynamics of the Ebola virus VP40 structural matrix. Sci Rep 8:9776 (2018) doi:10.1038/s41598-018-28077-7
* Wan W et al. Ebola and Marburg virus matrix layers are locally ordered assemblies of VP40 dimers. Elife 9:59225 (2020) doi:10.7554/eLife.59225
* Zhao Y et al. Toremifene interacts with and destabilizes the Ebola virus glycoprotein. Nature 535:169-172 (2016) doi:10.1038/nature18615
* Pallesen J et al. Structures of Ebola virus GP and sGP in complex with therapeutic antibodies. Nat Microbiol 1:16128 (2016) doi:10.1038/nmicrobiol.2016.128
* Beniac DR and Booth TF. Structure of the Ebola virus glycoprotein spike within the virion envelope at 11 A resolution. Sci Rep 7:46374 (2017) doi:10.1038/srep46374
* Lee JE et al. Structure of the Ebola virus glycoprotein bound to an antibody from a human survivor. Nature 454:177-82 (2008) doi:10.1038/nature07082
* Malashkevich VN et al. Core structure of the envelope glycoprotein GP2 from Ebola virus at 1.9-A resolution. Proc Natl Acad Sci U S A 96:2662-7 (1999) doi:10.1073/pnas.96.6.2662
* Morales-Tenorio M et al. Potential pharmacological strategies targeting the Niemann-Pick C1 receptor and Ebola virus glycoprotein interaction. Eur J Med Chem 223:113654 (2021) doi:10.1016/j.ejmech.2021.113654
* Fujita-Fujiharu Y et al. Structural insight into Marburg virus nucleoprotein-RNA complex formation. Nat Commun 13:1191 (2022) doi:10.1038/s41467-022-28802-x
* Riedel C et al. Components and Architecture of the Rhabdovirus Ribonucleoprotein Complex. Viruses 12:959 (2020) doi:10.3390/v12090959
* Horwitz JA et al. Structure of a rabies virus polymerase complex from electron cryo-microscopy. Proc Natl Acad Sci U S A 117:2099-2107 (2020) doi:10.1073/pnas.1918809117
* Yang F et al. Structural Analysis of Rabies Virus Glycoprotein Reveals pH-Dependent Conformational Changes and Interactions with a Neutralizing Antibody. Cell Host Microbe 27:441-453.e7 (2020) doi:10.1016/j.chom.2019.12.012
* Albertini AA et al. Crystal structure of the rabies virus nucleoprotein-RNA complex. Science 313:360-3 (2006) doi:10.1126/science.1125280
* Desfosses A et al. Assembly and cryo-EM structures of RNA-specific measles virus nucleocapsids provide mechanistic insight into paramyxoviral replication. Proc Natl Acad Sci U S A 116:4256-4264 (2019) doi:10.1073/pnas.1816417116
* Guryanov SG et al. Crystal Structure of the Measles Virus Nucleoprotein Core in Complex with an N-Terminal Region of Phosphoprotein. J Virol 90:2849-57 (2015) doi:10.1128/JVI.02865-15
* Battisti AJ et al. Structure and assembly of a paramyxovirus matrix protein. Proc Natl Acad Sci U S A 109:13996-4000 (2012) doi:10.1073/pnas.1210275109
* Norris MJ et al. Measles and Nipah virus assembly: Specific lipid binding drives matrix polymerization. Sci Adv 8:eabn1440 (2022) doi:10.1126/sciadv.abn1440
* Hashiguchi T et al. Crystal structure of measles virus hemagglutinin provides insight into effective vaccines. Proc Natl Acad Sci U S A 104:19535-40 (2007) doi:10.1073/pnas.0707830104
* Zhang X et al. Structure of measles virus hemagglutinin bound to its epithelial receptor nectin-4. Nat Struct Mol Biol 20:67-72 (2013) doi:10.1038/nsmb.2432
* Tahara M et al. Measles Virus Hemagglutinin Protein Epitopes: The Basis of Antigenic Stability. Viruses 8:216 (2016) doi:10.3390/v8080216
* Hashiguchi T et al. Structures of the prefusion form of measles virus fusion protein in complex with inhibitors. Proc Natl Acad Sci U S A 115:2496-2501 (2018) doi:10.1073/pnas.1718957115
* PubMed ids linked to this entry: 10077567, 16778023, 18003910, 18615077, 22371572, 22891297, 23202587, 23953110, 26719278, 27362232, 27490564, 27562261, 28397863, 29144446, 29463726, 29950600, 30333622, 30787192, 35246537, 35857835, 31953264, 32004500, 32872471, 33016878, 34175537
